Pathway figure: Diagram representing the tetrapyrrole biosynthetic pathway
Paper: The Complex Transcriptional Response of Acaryochloris marina to Different Oxygen Levels. Miguel A. Hernández-Prieto, et al. G3 (Bethesda). 2017 Feb;7(2):517-532. PMC5295598, Figure 7
Possible Homo sapiens genes, matched automatically to the figure's text: HMOX2, HMOX1

Caption: Diagram representing the tetrapyrrole biosynthetic pathway. Only genes encoding proteins discussed in the text are shown. Genes differentially expressed are highlighted in green and red, indicating downregulation and upregulation under microoxic conditions, respectively. Specific values are given in .
